Model showing the interorganellar flow of acetyl units in C
Contributions of Carnitine Acetyltransferases to Intracellular Acetyl Unit Transport in Candida albicans. Karin Strijbis, et al. J Biol Chem. 2010 Aug 6;285(32):24335-24346. PMC2915669, F6

Model showing the interorganellar flow of acetyl units in C. albicans. Depicted biochemical pathways are β-oxidation of fatty acids, glyoxylate cycle, and tricarboxylic acid (TCA) cycle. Ach1, acetyl-CoA hydrolase; Aco, aconitase; Acs1/2, acetyl-CoA synthase; Adh, alcohol dehydrogenase; Ald, acetaldehyde dehydrogenase; Cit, citrate synthase; Cyb2, l-lactate dehydrogenase; Icl1, isocitrate lyase; mitCat2, mitochondrial Cat2; Mls1, malate synthase; Pda, pyruvate dehydrogenase complex; Pdc, pyruvate decarboxylase; perCat2, peroxisomal Cat2; Tes, thioesterase; Yat1/2, (putative) carnitine acetyltransferases. Box 1, alternative pathway for transport of acetyl units across the peroxisomal membrane in the form of acetate; Box 2, cytosolic carnitine acetyltransferases; 3, putative transport deficiency in the mitCAT2 strain. For details, see “Discussion.”

Candidate Homo sapiens genes, from OCR of the figure and alias matching: PDC, TES, CIT, ACO1
